Pathway figure: Lactate drives cellular DNA repair capacity: Role of lactate and related short-chain fatty acids in cervical cancer chemoresistance and viral infection
Paper: Lactate drives cellular DNA repair capacity: Role of lactate and related short-chain fatty acids in cervical cancer chemoresistance and viral infection. Wojciech M. Ciszewski, et al. Front Cell Dev Biol. 2022;10:1012254. PMC9627168, F2
Possible Homo sapiens genes, matched automatically to the figure's text: FFAR2, FFAR3, HCA1, LDHD

Caption: Illustration of lactate and SCFA biogenesis in the common mucosal niche of epithelial cells (EP) and lactic acid bacteria (LAB) in humans. Under anaerobic conditions, glucose is preferentially catabolized to L-lactate (LL) via glycolysis. Cancer cells also utilize glucose to make L-lactate in the presence of sufficient oxygen via aerobic glycolysis. Boosted glycolysis pathway generates highly reactive intermediates detoxified through methylglyoxal pathway to D-lactate. Generated L- and D-lactate (DL) can be used to replenish the pyruvate pool for TCA cycling or be exported via monocarboxylate transporters (MCT1-4) to extracellular space. Healthy commensal microbiota of gastrointestinal and urogenital tracts are able to produce lactate and short-chain fatty acids through homo- and heterofermentation of glucose. Locally produced lactate by EP cells and lactate together with butyrate (B), acetate (A), and propionate (P) by LAB can trigger neighboring EP cells through specific GPCRs: hydroxycarboxylic acid receptors (HCA1/2) and free fatty acid receptors (FFAR2/3). Alternatively, monocarboxylic acids can be actively taken up by EP via MCTs or SMCT1 and exert their intracellular inhibitory action on HDACs or to fuel the TCA cycle (lactate and pyruvate, Pyr).
